Regulator: NLRX1
Type: protein
Organism: Homo sapiens
Identifier: Q86UT6
Protein name: NLR family member X1

Targets:
- NLRX1 up-regulates the activity of PCBP2 by binding. PMID 28956771
- NLRX1 down-regulates the activity of MAVS by binding. PMID 18200010
- NLRX1 down-regulates the activity of TRAF6 by binding. PMID 21703539
- NLRX1 up-regulates the activity of NfKb-p65/p50 (complex) by relocalization (indirect). PMID 18219313
- NLRX1 up-regulates the activity of RELA by relocalization (indirect). PMID 18219313